TOP3A (topoisomerase (DNA) III alpha)
Signalling relations curated in SPIKE. Organism: Homo sapiens.

- Member of: PML-NB  (complex); BLM complex (complex)
- Upstream: ATM regulates (effect not stated) TOP3A by phosphorylation. Homolog of Mice gene Top3a ID 21975 [Matsuoka 2007, PMID 17525332]
- Interacts with: PML [PMID 18418389]; TERF2 [PMID 18418389]; RMI1 (Y2H) [PMID 17145710]; TINF2 [PMID 18418389]; BLM (Y2H) [PMID 17145710, 17634560]